# Thymidine kinase, cytosolic (TK1, UniProt P04183)

Organism: Homo sapiens
EC: 2.7.1.21

## Reactions catalysed
Deoxyuridine + Adenosine triphosphate => dUMP + Adenosine diphosphate
Thymidine + Adenosine triphosphate => 5-Thymidylic acid + Adenosine diphosphate
Floxuridine + Adenosine triphosphate => 5-Fluorodeoxyuridine monophosphate + Adenosine diphosphate
Zidovudine + Adenosine triphosphate => Zidovudine monophosphate + Adenosine diphosphate + Hydrogen Ion